# Euparotin acetate
KEGG compound C09435

Properties:
  Formula: C22H26O8
  Exact mass: 418.1628
  Mol weight: 418.44

Classification:
  Phytochemical compounds > Terpenoids > Sesquiterpenoids (C15) > Guaianolide

Cross-references:
  CAS: 10215-89-1
  PubChem: 11626
  KNApSAcK: C00003273
  NIKKAJI: J1.579.490I
